# 8-Ethyl-12-methyl-3-vinylbacteriochlorophyllide d + H2O <=> 8-Ethyl-12-methylbacteriochlorophyllide d
KEGG reaction R11510

Equation:
8-Ethyl-12-methyl-3-vinylbacteriochlorophyllide d + H2O <=> 8-Ethyl-12-methylbacteriochlorophyllide d

Compounds:
* H2O (C00001, H2O)
* 8-Ethyl-12-methyl-3-vinylbacteriochlorophyllide d (C18157, C33H32MgN4O3)
* 8-Ethyl-12-methylbacteriochlorophyllide d (C21431, C33H34MgN4O4)

Substrate-product pairs:
* 8-Ethyl-12-methyl-3-vinylbacteriochlorophyllide d / 8-Ethyl-12-methylbacteriochlorophyllide d (RC02412)

Pathways:
* Porphyrin metabolism (map00860)
* Biosynthesis of secondary metabolites (map01110)

Enzymes:
* 3-vinyl bacteriochlorophyllide d 31-hydratase (EC 4.2.1.169)

Orthologs:
* 3-vinyl bacteriochlorophyllide hydratase (bchV, K13603)
